Organism: Shewanella sp. (strain ANA-3)

Member: Elongation factor P, gene efp (Shewana3_2141), UniProt A0KX52
  Location: Cytoplasm
  Function: Involved in peptide bond synthesis. Stimulates efficient translation and peptide-bond synthesis on native or reconstituted 70S ribosomes in vitro. Probably functions indirectly by altering the affinity of the ribosome for aminoacyl-tRNA, thus increasing their reactivity as acceptors for peptidyl transferase.
  Evidence for the pathway: by sequence model

Pathway: polypeptide chain elongation (protein biosynthesis) in Shewanella sp. (strain ANA-3).
